# RPS6KA5 (ribosomal protein S6 kinase A5)

Organism: Homo sapiens
Source: CollecTRI2
Regulator class: candidate transcription cofactor
Content: signed links from curated resources and from text mining of abstracts (ExTRI2); counts in brackets are statements of an increase or a decrease

Activated targets (74):
- AFP (alpha fetoprotein): ExTRI2; PMID 24535868
- AKT1 (AKT serine/threonine kinase 1): ExTRI2 (4 up, 0 down); PMID 11350959
- APEX1 (apurinic/apyrimidinic endodeoxyribonuclease 1): ExTRI2; PMID 24416428
- ARC (activity regulated cytoskeleton associated protein): ExTRI2 (3 up, 1 down); PMID 28593137, 32376781, 22993422
- BDNF (brain derived neurotrophic factor): ExTRI2 (4 up, 0 down); PMID 32815825
- BRF1 (BRF1 general transcription factor IIIB subunit): ExTRI2 (2 up, 0 down); PMID 32685086
- CASP8 (caspase 8): ExTRI2; PMID 17585337
- CCL20 (C-C motif chemokine ligand 20): ExTRI2 (3 up, 0 down); PMID 22013453
- CCL27 (C-C motif chemokine ligand 27): ExTRI2 (2 up, 0 down); PMID 21993219
- CD274 (CD274 molecule): ExTRI2; PMID 33549126
- CD7 (CD7 molecule): ExTRI2; PMID 18355446
- CDK1 (cyclin dependent kinase 1): ExTRI2; PMID 31281310
- CDKN1A (cyclin dependent kinase inhibitor 1A): ExTRI2 (3 up, 0 down); PMID 30305627
- CDKN2A (cyclin dependent kinase inhibitor 2A): ExTRI2 (3 up, 0 down); PMID 27385346
- CDKN2B (cyclin dependent kinase inhibitor 2B): ExTRI2 (2 up, 0 down); PMID 27385346
- CREB1 (cAMP responsive element binding protein 1): ExTRI2 (10 up, 0 down); PMID 9687510, 14761884, 16125054, 19251839, 17397860, 24792438, 23619911, 12235136
- CSF2 (colony stimulating factor 2): ExTRI2; PMID 30317634
- CXCL3 (C-X-C motif chemokine ligand 3): ExTRI2; PMID 18424438
- CXCL8 (C-X-C motif chemokine ligand 8): ExTRI2 (5 up, 0 down); PMID 24792438, 22626465, 26463037, 30317634
- CYP1B1 (cytochrome P450 family 1 subfamily B member 1): ExTRI2; PMID 25233930
- CYP24A1 (cytochrome P450 family 24 subfamily A member 1): ExTRI2; PMID 19015318
- DDIT4 (DNA damage inducible transcript 4): ExTRI2 (2 up, 0 down); PMID 26296313
- EDNRB (endothelin receptor type B): ExTRI2 (3 up, 0 down); PMID 26030901, 28977677
- EIF2AK2 (eukaryotic translation initiation factor 2 alpha kinase 2): ExTRI2; PMID 21707633
- EP300 (EP300 lysine acetyltransferase): ExTRI2; PMID 12569367
- ETV1 (ETS variant transcription factor 1): ExTRI2; PMID 12569367
- FOS (Fos proto-oncogene, AP-1 transcription factor subunit): ExTRI2 (18 up, 0 down); PMID 19183268, 12769834, 23619911, 20089855, 16339038, 16532028, 11909979, 21876704 and 5 more
- FOSB (FosB proto-oncogene, AP-1 transcription factor subunit): ExTRI2 (2 up, 1 down); PMID 25193242, 25233866
- FOSL1 (FOS like 1, AP-1 transcription factor subunit): ExTRI2 (2 up, 0 down); PMID 25958199, 21071437
- FOXA2 (forkhead box A2): ExTRI2; PMID 24535868
- GATA4 (GATA binding protein 4): ExTRI2; PMID 22227582
- GNAL (G protein subunit alpha L): ExTRI2 (2 up, 0 down); PMID 25233866
- HAS2 (hyaluronan synthase 2): ExTRI2 (3 up, 0 down); PMID 32284328
- HIF1A (hypoxia inducible factor 1 subunit alpha): ExTRI2 (2 up, 0 down); PMID 24953041, 30367494
- HMOX1 (heme oxygenase 1): ExTRI2; PMID 34953799, 20370564
- IGF1 (insulin like growth factor 1): ExTRI2 (2 up, 0 down); PMID 20642578
- IL10 (interleukin 10): ExTRI2 (4 up, 0 down); PMID 18690222, 37054890, 33278951, 20303596, 26729806
- IL11 (interleukin 11): ExTRI2 (4 up, 0 down); PMID 19251839
- IL12B (interleukin 12B): ExTRI2; PMID 31281310
- IL17F (interleukin 17F): ExTRI2 (2 up, 0 down); PMID 22540331
- IL1A (interleukin 1 alpha): ExTRI2; PMID 18424438
- IL36G (interleukin 36 gamma): ExTRI2; PMID 36040155
- IL6 (interleukin 6): ExTRI2 (7 up, 1 down); PMID 17114467, 30919247, 20932499, 18602807, 31281310, 14713228, 33560725, 24032470 and 1 more
- IRF7 (interferon regulatory factor 7): ExTRI2; PMID 25520509
- ISYNA1 (inositol-3-phosphate synthase 1): ExTRI2; PMID 30830503
- JUN (Jun proto-oncogene, AP-1 transcription factor subunit): ExTRI2 (4 up, 0 down); PMID 19002563, 25958199, 12414794, 17241117
- JUNB (JunB proto-oncogene, AP-1 transcription factor subunit): ExTRI2; PMID 11909979
- KDR (kinase insert domain receptor): ExTRI2; PMID 37377160
- KIT (KIT proto-oncogene, receptor tyrosine kinase): ExTRI2; PMID 28977677
- KITLG (KIT ligand): ExTRI2; PMID 19197368
- MAPK1 (mitogen-activated protein kinase 1): ExTRI2 (2 up, 0 down); PMID 25233866, 11018520
- MAPK3 (mitogen-activated protein kinase 3): ExTRI2; PMID 11018520
- MITF (melanocyte inducing transcription factor): ExTRI2 (6 up, 0 down); PMID 26030901, 28977677, 37138409, 29362867
- MMP9 (matrix metallopeptidase 9): ExTRI2; PMID 17590163
- MUC2 (mucin 2, oligomeric mucus/gel-forming): ExTRI2 (2 up, 0 down); PMID 20198339
- MUC5AC (mucin 5AC, oligomeric mucus/gel-forming): ExTRI2 (4 up, 0 down); PMID 12690113, 18155512, 22944276
- NFATC1 (nuclear factor of activated T cells 1): ExTRI2 (2 up, 0 down); PMID 23619911
- NFATC2 (nuclear factor of activated T cells 2): ExTRI2 (2 up, 0 down); PMID 32041943
- NFKBIA (NFKB inhibitor alpha): ExTRI2; PMID 17576778
- NOX4 (NADPH oxidase 4): ExTRI2 (3 up, 0 down); PMID 22140508
- NR3C1 (nuclear receptor subfamily 3 group C member 1): ExTRI2; PMID 23831393
- OPRM1 (opioid receptor mu 1): ExTRI2 (2 up, 0 down); PMID 28153853
- PTGS2 (prostaglandin-endoperoxide synthase 2): ExTRI2 (9 up, 0 down); PMID 18424438, 12234923, 21071437, 30317634, 23382072, 15767259, 22140508, 20370564
- RARB (retinoic acid receptor beta): ExTRI2 (4 up, 0 down); PMID 24953041, 25516021
- SNAI1 (snail family transcriptional repressor 1): ExTRI2; PMID 23045282
- SOX2 (SRY-box transcription factor 2): ExTRI2; PMID 27099369
- SPHK1 (sphingosine kinase 1): ExTRI2; PMID 26183376, 33865856
- TBX2 (T-box transcription factor 2): ExTRI2; PMID 19633291
- TFF1 (trefoil factor 1): ExTRI2; PMID 23675462, 16651411
- TFPI2 (tissue factor pathway inhibitor 2): ExTRI2 (2 up, 0 down); PMID 23643942
- TGM1 (transglutaminase 1): ExTRI2 (5 up, 0 down); PMID 26305102, 30317634
- TNF (tumor necrosis factor): ExTRI2 (3 up, 1 down); PMID 30919247, 30830503, 20303596, 31281310
- TNFAIP3 (TNF alpha induced protein 3): ExTRI2 (3 up, 0 down); PMID 33594320
- VEGFA (vascular endothelial growth factor A): ExTRI2; PMID 24953041

Repressed targets (6):
- BCL2L11 (BCL2 like 11): ExTRI2; PMID 21106525
- CDH1 (cadherin 1): ExTRI2 (1 up, 1 down); PMID 19015318, 23045282
- EGR1 (early growth response 1): ExTRI2 (2 up, 3 down); PMID 32376781, 10391889, 21808001, 33722673, 11909979
- HBA2 (hemoglobin subunit alpha 2): ExTRI2; PMID 21282660
- IL1B (interleukin 1 beta): ExTRI2 (1 up, 1 down); PMID 30830503, 30919247
- PMAIP1 (phorbol-12-myristate-13-acetate-induced protein 1): ExTRI2; PMID 21106525

Targets with no sign in the literature, given a positive sign by the database's default rules (19):
- AQP3 (aquaporin 3 (Gill blood group)): ExTRI2; PMID 18495115
- ATXN1 (ataxin 1): ExTRI2; PMID 29860311, 23877406
- BCL2 (BCL2 apoptosis regulator): ExTRI2; PMID 21106525
- CCR7 (C-C motif chemokine receptor 7): ExTRI2; PMID 19049961
- CYP1A1 (cytochrome P450 family 1 subfamily A member 1): ExTRI2; PMID 24519526
- DUSP1 (dual specificity phosphatase 1): ExTRI2; PMID 18690222
- FBXO43 (F-box protein 43): ExTRI2; PMID 21924255
- FOXA1 (forkhead box A1): ExTRI2; PMID 29358704
- GATA3 (GATA binding protein 3): ExTRI2; PMID 29358704
- GRIA1 (glutamate ionotropic receptor AMPA type subunit 1): ExTRI2; PMID 22993422
- HOXA4 (homeobox A4): ExTRI2; PMID 27895715
- HOXA5 (homeobox A5): ExTRI2; PMID 27895715
- IL1RN (interleukin 1 receptor antagonist): ExTRI2; PMID 19922413
- IL20 (interleukin 20): ExTRI2; PMID 17255956
- MIR181A1 (microRNA 181a-1): ExTRI2; PMID 26028030
- PPARGC1A (PPARG coactivator 1 alpha): ExTRI2; PMID 21493629
- PPP3CA (protein phosphatase 3 catalytic subunit alpha): ExTRI2; PMID 12899698
- RUNX1 (RUNX family transcription factor 1): ExTRI2; PMID 29290625
- TH (tyrosine hydroxylase): ExTRI2; PMID 12421349
